Pathway figure: Crosstalk between Interleukin-1B and Type I Interferons Signaling in Autoinflammatory Diseases
Paper: Crosstalk between Interleukin-1β and Type I Interferons Signaling in Autoinflammatory Diseases. Philippe Georgel. Cells. 2021 May;10(5):1134. PMC8150590, F1
Possible Homo sapiens genes, matched automatically to the figure's text: CGAS, NLRP3, IL1B

Caption: Schematic network of interactions between type I IFNs and IL-1β. Pathogens- or danger-associated molecular patterns (PAMPs, DAMPs) interact with their cognate pattern recognition receptor (PRRs). In the example shown here, DNA binding and activation of the cGAS/STING pathway leads to type I interferons (IFNs) secretion, while monosodium urate (MSU) crystals activate the NLRP3 inflammasome, which induces IL-1β release. In most cases, both cytokines exert antagonistic activities, mutually repressing their expression levels by various mechanisms.
